2-formylbenzoate dehydrogenase
KEGG ortholog K18275
Symbol: phdK
EC: 1.2.1.78

Reactions catalysed:
- 2-Carboxybenzaldehyde + NAD+ + H2O <=> Phthalate + NADH + H+ (R05643)

Pathways:
- Polycyclic aromatic hydrocarbon degradation (map00624)
- Microbial metabolism in diverse environments (map01120)

Functional classification:
- Enzymes > 1. Oxidoreductases > 1.2  Acting on the aldehyde or oxo group of donors > 1.2.1  With NAD+ or NADP+ as acceptor > 1.2.1.78  2-formylbenzoate dehydrogenase

References:
- Iwabuchi T and Harayama S. Biochemical and genetic characterization of 2-carboxybenzaldehyde dehydrogenase, an enzyme involved in phenanthrene degradation by Nocardioides sp. strain KP7. J Bacteriol 179:6488-94 (1997) PMID:9335300
